Pathway figure: a 1,4-Butanediol is an example of a non-natural compound that is produced using a heterologous pathway generated by an pathway-identification algorithm
Paper: A review of parameters and heuristics for guiding metabolic pathfinding. Sarah M. Kim, et al. J Cheminform. 2017;9:51. PMC5602787, F1

Caption: a 1,4-Butanediol is an example of a non-natural compound that is produced using a heterologous pathway generated by an pathway-identification algorithm. These heterologous genes from organisms differing from the host are dashed. Intermediates of the citric acid cycle were used as starting compounds in a pathway search restricted by path length toward the desired target, 1,4-butanediol. b Graph-based networks can be described as either directed, bipartite, or hypergraphs. In directed graphs, nodes (open circles) and edges (arrows) can represent either compounds or reactions. In the case of bipartite graphs, the pathway will be composed of nodes that alternate between compounds and reactions. For hypergraphs, groups of multiple compounds can be linked through a single hyperedge that may represent a reaction rule that links compounds that are associated with multiple additional reaction rules
